Organism: Mus musculus

Ligands in cell-cell communication lists:
1. Entpd1 (Ectonucleoside triphosphate diphosphohydrolase 1): listed by CellChatDB v2; CD39 signalling; cell-cell contact; PMID 21677139

Receptor: Tmigd3
Protein name: Transmembrane domain-containing protein TMIGD3